Pathway: lacto-N-neotetraose biosynthesis
Organism: Neisseria gonorrhoeae

Class: Glycan metabolism

Member: Lacto-N-neotetraose biosynthesis glycosyltransferase LgtB, gene lgtB, UniProt Q50947, EC 2.-.-.-
  Function: Adds the second galactose to the lacto-N-tetraose chain in lipooligosaccharide (LOS).
Member: Lacto-N-neotetraose biosynthesis glycosyltransferase LgtE, gene lgtE, UniProt Q50950, EC 2.-.-.-
  Function: Adds the first galactose to the lacto-N-tetraose chain in lipooligosaccharide (LOS).
